MNXR165554: 1,4-lactonase

Reaction: a 1,4-lactone (MNXM15347) + H2O (WATER) = H(+) (MNXM1) + a 4-hydroxyacid (MNXM731511)
Mass and charge balanced.
Compounds:
- a 1,4-lactone (MNXM15347; chebi:37581), C4H3O2*3, charge 0, SMILES [*]C1OC(=O)C([*])C1[*]
- H2O (WATER; mnx:WATER), H2O, charge 0, SMILES [H]O[H]
- H(+) (MNXM1; mnx:PROTON), H, charge 1, SMILES [H+]
- a 4-hydroxyacid (MNXM731511; chebi:136596), C4H4O3*3, charge -1, SMILES [*]C(O)C([*])C([*])C(=O)[O-]
EC numbers: 3.1.1.25 (1,4-lactonase)

The same reaction in each source database:
- Rhea 12745: a 1,4-lactone + H2O = a 4-hydroxyacid + H(+)
